adlupulone and adhumulone biosynthesis

Organisms with evidence: Humulus lupulus
Source: MetaCyc

Steps:
1. ATP + 2-methylbutanoate + coenzyme A => diphosphate + AMP + 2-methylbutanoyl-CoA (EC 6.2.1.1; RXN-18448)
   enzyme: 2-methylbutanoate--CoA ligase [Humulus lupulus], encoded by CCL4 (M4IQQ5)
2. 2-methylbutanoyl-CoA + 3 malonyl-CoA + 3 H+ => phlormethylbutanophenone + 3 CO2 + 4 coenzyme A (EC 2.3.1.156; RXN-18439)
   enzyme: phlormethylbutanophenone synthase [Humulus lupulus], encoded by VPS (O80400)
3. prenyl diphosphate + phlormethylbutanophenone => diphosphate + 4-prenylphlormethylbutanophenone + H+ (EC 2.5.1.136; RXN-18442)
   enzyme: phlormethylbutanophenone dimethylallyltransferase [Humulus lupulus], encoded by PT1L (A0A0B5A051); cofactors: Mg2+; located in plastid membrane
4. prenyl diphosphate + 4-prenylphlormethylbutanophenone => diphosphate + deoxyadlupulone (EC 2.5.1.137; RXN-18445)
   enzyme: 4-prenylphlormethylbutanophenone 6-prenyltransferase [Humulus lupulus], encoded by PT2 (A0A0B4ZTQ2); cofactors: Mg2+
5. prenyl diphosphate + deoxyadlupulone => diphosphate + adlupulone (EC 2.5.1.137; RXN-18450)
   enzyme: deoxyadlupulone 6-prenyltransferase [Humulus lupulus], encoded by PT2 (A0A0B4ZTQ2); cofactors: Mg2+
6. deoxyadlupulone + oxygen + a reduced unknown electron carrier => adhumulone + H2O + an oxidized unknown electron carrier (EC 1.14.99.M4; RXN-18452)
   enzyme: deoxyadhumulone hydroxylase, gene not recorded (protein 2-acyl-4,6-diprenylphloroglucinol hydroxylase)
   follows step 4

Genes (4): CCL4, VPS, PT1L, PT2

Identifier: PWY-7857
Synonyms: bitter acid biosynthesis
Pathway class: Terpenophenolic Biosynthesis
Linked pathways: malonyl-CoA -> fatty acid biosynthesis initiation (type II)
Expected taxonomic range: Cannabaceae
Expected taxonomic range: Cannabaceae
